MNXR102724: Phosphatidylinositol-4,5-bisphosphate 5-phosphatase (C18:2, C16:0)

Reaction: 1-Phosphatidyl-1D-myo-inositol 4-phosphate (homo sapiens, C18:2, C16:0) + phosphate = Phosphatidylinositol 4,5-bisphosphate (homo sapiens, C18:2, C16:0) + H2O
Not balanced or not checked.
Compounds:
- 1-Phosphatidyl-1D-myo-inositol 4-phosphate (homo sapiens, C18:2, C16:0) (MNXM146481; biggM:pail4p_hs_18_2_16_0)
- phosphate (MNXM9; chebi:43474), HO4P, charge -2, SMILES [H]OP(=O)([O-])[O-]
- Phosphatidylinositol 4,5-bisphosphate (homo sapiens, C18:2, C16:0) (MNXM147599; biggM:pail45p_hs_18_2_16_0)
- H2O (WATER; mnx:WATER), H2O, charge 0, SMILES [H]O[H]

The same reaction in each source database:
- BiGG PI45P5P_18_2_16_0 (Phosphatidylinositol-4,5-bisphosphate 5-phosphatase (C18:2, C16:0)): Phosphate + 1-Phosphatidyl-1D-myo-inositol 4-phosphate (homo sapiens, C18:2, C16:0) = H2O H2O + Phosphatidylinositol 4,5-bisphosphate (homo sapiens, C18:2, C16:0)
